MNXR111799: R08242

Reaction: H(+) + ATP + 6-Mercaptopurine ribonucleoside 5'-diphosphate = ADP + 6-Mercaptopurine ribonucleoside triphosphate
Mass and charge balanced.
Compounds:
- H(+) (MNXM1; mnx:PROTON), H, charge 1, SMILES [H+]
- ATP (MNXM3; chebi:30616), C10H12N5O13P3, charge -4, SMILES NC1=NC=NC2=C1N=CN2[C@@H]1O[C@H](COP(=O)([O-])OP(=O)([O-])OP(=O)([O-])[O-])[C@@H](O)[C@H]1O
- 6-Mercaptopurine ribonucleoside 5'-diphosphate (MNXM5568; chebi:80610), C10H14N4O10P2S, charge 0, SMILES O=P(O)(O)OP(=O)(O)OC[C@H]1O[C@@H](N2C=NC3=C2N=CN=C3S)[C@H](O)[C@@H]1O
- ADP (MNXM40333; chebi:456216), C10H12N5O10P2, charge -3, SMILES NC1=NC=NC2=C1N=CN2[C@@H]1O[C@H](COP(=O)([O-])OP(=O)([O-])[O-])[C@@H](O)[C@H]1O
- 6-Mercaptopurine ribonucleoside triphosphate (MNXM6129; chebi:80611), C10H15N4O13P3S, charge 0, SMILES O=P(O)(O)OP(=O)(O)OP(=O)(O)OC[C@H]1O[C@@H](N2C=NC3=C2N=CN=C3S)[C@H](O)[C@@H]1O
EC numbers: 2.7.4.-

The same reaction in each source database:
- KEGG R08242: 6-Mercaptopurine ribonucleoside 5'-diphosphate + ATP <=> 6-Mercaptopurine ribonucleoside triphosphate + ADP
- ModelSEED rxn12026 (R08242): ATP + 6-Thioinosine-5'-diphosphate = ADP + 6-Thioinosine-5'-triphosphate
